Organism: Homo sapiens

Regulation collected from pathway and interaction resources:
- FBXO15 (F-box only protein 15) inhibits [this gene product] [SIGNOR; PMID 24703837]
- AR (Androgen receptor) regulates transcription of [this gene product] [HTRIdb; PMID 20610535]

Intercellular roles and location: intracellular, transmembrane

Target: CRLS1
Identifier: Q9UJA2
Protein name: Cardiolipin synthase (CMP-forming)